Reaction: H(+) (MNXM1) + acetate (MNXM26) + hydroquinone (MNXM376) = 4-acetoxyphenol (MNXM735207) + H2O (WATER)
Mass and charge balanced.

The same reaction in each source database:
- KEGG: 4-Hydroxyphenyl acetate + H2O <=> Hydroquinone + Acetate
- MetaCyc: 4-acetoxyphenol + H2O => hydroquinone + acetate + H+
- Rhea: 4-acetoxyphenol + H2O = hydroquinone + acetate + H(+)
- ModelSEED: H2O + 4-Hydroxyphenyl acetate = Acetate + H+ + Quinol

Names: aryl-ester hydrolase; arylesterase
EC numbers: 3.1.1; 3.1.1.2 (arylesterase)
Source identifiers: KEGG R06893, MetaCyc RXN-13126, Rhea 47384, ModelSEED rxn39781
MetaNetX MNXR149710
